MNXR135777: enoyl-[acyl-carrier-protein] reductase (NADH) (n-C12:1)

Reaction: NADH (MNXM10) + Trans-3-cis-5-dodecenoyl-[acyl-carrier protein] (MNXM5959) = cis-dodec-5-enoyl-[acyl-carrier protein] (MNXM5679) + NAD(+) (MNXM8)
Not balanced or not checked.
EC numbers: 1.3.1.9 (enoyl-[acyl-carrier-protein] reductase (NADH))

The same reaction in each source database:
- ModelSEED rxn08386 (enoyl-[acyl-carrier-protein] reductase (NADH) (n-C12:1); EAR121x): NADH + H+ + trans-3-cis-5-dodecenoyl-[acyl-carrier protein] = NAD + cis-dodec-5-enoyl-[acyl-carrier protein]
